A KEGG ortholog group

## Pathways
  Virion - Flavivirus and Alphavirus (map03264)
  Efferocytosis (map04148)

## Functional classification
  KEGG Orthology (KO) > Brite Hierarchies > Protein families: signaling and cellular processes > CD molecules
  CD molecules > Proteins

This ortholog is hepatitis A virus cellular receptor 1.
KEGG ortholog K20413
Symbol: HAVCR1, CD365

## Genes in model organisms
  Homo sapiens (human): HAVCR1
  Mus musculus (house mouse): Havcr1, Timd2
  Rattus norvegicus (rat): Havcr1, Timd2
  Danio rerio (zebrafish): havcr1

## References
  Feigelstock D et al. The human homolog of HAVcr-1 codes for a hepatitis A virus cellular receptor. J Virol 72:6621-8 (1998) PMID:9658108
